Conceptual model illustrating the mechanism by which maternal nutritional restriction influences fetal development through governing GAB1 expression and stability in the placenta
Maternal Nutritional Status Governs Fetal Development by Modulating Imprinting Gene GAB1‐Mediated Trophoblast Differentiation in the Placenta. Mingming Fan, et al. Cell Prolif. 2025 Dec;58(12). PMC12686128, F6

A conceptual model illustrating the mechanism by which maternal nutritional restriction influences fetal development through governing GAB1 expression and stability in the placenta. GAB1 functions in the placenta to promote trophoblast syncytialisation via activation of the MAPK signalling pathway. Under conditions of restricted nutrient supply, both the gene expression and protein stability of GAB1 in placental trophoblasts are reduced, with the latter occurring through LIR motif‐mediated selective autophagic degradation. Consequently, GAB1‐mediated trophoblast syncytialisation is impaired, leading to compromised formation of the placental unit responsible for maternal–fetal exchange. The schematic diagram was created with BioRender.com. CTB, cytotrophoblast; EC, fetal vascular endothelial cells; FBV, fetal blood vessels; MB, maternal blood sinus; STB, syncytiotrophoblast

Automatic matches of the figure's words to Mus musculus gene names (unchecked): Gab1, Mb, stb
